MNXR123901: TCCOL-RXN.c

Reaction: 4-carboxybenzyl alcohol (MNXM10177) + NAD(+) (MNXM8) + H2O (WATER) = NADH (MNXM10) + H(+) (MNXM1) + 4-methylbenzoate (MNXM3331) + O2 (MNXM735438)
Mass and charge balanced.
EC numbers: 1.14.99; 1.14.99.-

The same reaction in each source database:
- MetaCyc TCCOL-RXN: H+ + 4-methylbenzoate + dioxygen + NADH => 4-carboxybenzyl alcohol + H2O + NAD+
- ModelSEED rxn27277 (TCCOL-RXN.c): NADH + O2 + H+ + Toluate = H2O + NAD + 4-carboxybenzyl alcohol
